# Losartan
KEGG drug group DG00348

## Class
  Cardiovascular agent
  DG01925  Renin-angiotensin system inhibitor
  DG01495  Angiotensin II receptor antagonist
  DG03231  Antihypertensive
  DG01495  Angiotensin II receptor antagonist
  Metabolizing enzyme substrate
  DG01642  CYP2C9 substrate

## Members
  D08146  Losartan (INN)
  D00357  Losartan potassium (JP18/USP)  <JP/US>

## Comment
  ATC code: C09CA01
